KEGG pathway: Butanoate metabolism

71 reactions in ModelSEED biochemistry, ordered through shared intermediates.

1. rxn00160 | (R)-Malate:NAD+ oxidoreductase (decarboxylating) | NAD + D-Malate <=> NADH + CO2 + Pyruvate | EC 1.1.1.83
2. rxn15021 | pyruvate:pyruvate acetaldehydetransferase (decarboxylating) | 2 Pyruvate + H+ => CO2 + (S)-2-Acetolactate | EC 2.2.1.6, 4.1.3.18
3. rxn15383 | (S)-2-Hydroxy-2-methyl-3-oxobutanoate carboxy-lyase | H+ + (S)-2-Acetolactate => CO2 + (R)-Acetoin | EC 4.1.1.5; dG'0 -1.7 +/- 1.1 kcal/mol (Group contribution)
4. rxn15373 | (R)-Acetoin:NAD+ oxidoreductase | NAD + (R)-Acetoin <=> NADH + H+ + DTYL | EC 1.1.1.303; dG'0 7.1 +/- 0.5 kcal/mol (eQuilibrator)
5. rxn01685 | Acetoin:NAD+ oxidoreductase | NAD + ACTN <=> NADH + H+ + DTYL | EC 1.1.1.-, 1.1.1.304, 1.1.1.5; dG'0 6.4 +/- 0.3 kcal/mol (eQuilibrator)
6. rxn00869 | butanal:NAD+ oxidoreductase (CoA-acylating) | NAD + CoA + Butanal <=> NADH + H+ + Butyryl-CoA | EC 1.2.1.10, 1.2.1.57, 1.2.1.87; dG'0 0.0 +/- 0.8 kcal/mol (eQuilibrator)
7. rxn00871 | butanoyl-CoA:phosphate butanoyltransferase | Phosphate + Butyryl-CoA <=> CoA + Butanoylphosphate | EC 2.3.1.19; dG'0 5.0 +/- 0.5 kcal/mol (eQuilibrator)
8. rxn01236 | ATP:butanoate 1-phosphotransferase | ATP + Butyrate <=> ADP + Butanoylphosphate | EC 2.7.2.7
9. rxn00870 | butanal:NADP+ oxidoreductase (CoA-acylating) | NADP + CoA + Butanal <=> NADPH + H+ + Butyryl-CoA | EC 1.2.1.57; dG'0 -0.0 +/- 0.8 kcal/mol (eQuilibrator)
10. rxn00875 | Butanoyl-CoA:acetate CoA-transferase | Acetate + Butyryl-CoA <=> Acetyl-CoA + Butyrate | EC 2.8.3.8; dG'0 1.5 +/- 1.5 kcal/mol (dGPredictor)
11. rxn00157 | Acetyl-CoA:formate C-acetyltransferase | Acetyl-CoA + Formate <=> CoA + Pyruvate | EC 2.3.1.54; dG'0 4.0 +/- 0.0 kcal/mol (openTECR)
12. rxn24212 | 4-aminobutyrate transaminase (pyruvate dependent) | Pyruvate + GABA <=> L-Alanine + 4-Oxobutanoate | EC 2.6.1.-, 2.6.1.19, 2.6.1.96; dG'0 1.5 +/- 0.4 kcal/mol (eQuilibrator)
13. rxn00508 | Succinate-semialdehyde:NAD+ oxidoreductase | H2O + NAD + 4-Oxobutanoate => NADH + Succinate + 2 H+ | EC 1.2.1.16, 1.2.1.24; dG'0 -8.0 +/- 0.7 kcal/mol (eQuilibrator)
14. rxn01201 | 4-Hydroxybutanoate:NAD+ oxidoreductase | NAD + 4-Hydroxybutanoate <=> NADH + H+ + 4-Oxobutanoate | EC 1.1.1.61, 1.2.1.16; dG'0 -1.4 +/- 0.8 kcal/mol (openTECR)
15. rxn00509 | Succinate-semialdehyde:NADP+ oxidoreductase | H2O + NADP + 4-Oxobutanoate => NADPH + Succinate + 2 H+ | EC 1.2.1.16, 1.2.1.79; dG'0 -8.0 +/- 0.7 kcal/mol (eQuilibrator)
16. rxn01451 | (S)-3-Hydroxybutanoyl-CoA:NAD+ oxidoreductase | NAD + (S)-3-Hydroxybutyryl-CoA <=> NADH + H+ + Acetoacetyl-CoA | EC 1.1.1.211, 1.1.1.35; dG'0 2.1 +/- 1.7 kcal/mol (openTECR)
17. rxn00989 | Acetoacetyl-CoA hydrolase | H2O + Acetoacetyl-CoA => CoA + H+ + Acetoacetate | EC 3.1.2.11; dG'0 -9.5 +/- 1.6 kcal/mol (dGPredictor)
18. rxn00290 | succinyl-CoA:acetoacetate CoA-transferase | Succinyl-CoA + Acetoacetate <=> Succinate + Acetoacetyl-CoA | EC 2.8.3.5; dG'0 3.2 +/- 0.5 kcal/mol (openTECR)
19. rxn01454 | acetyl-CoA:acetoacetyl-CoA C-acetyltransferase (thioester-hydrolysing, carboxymethyl-forming) | H2O + Acetyl-CoA + Acetoacetyl-CoA => CoA + H+ + HMG-CoA | EC 2.3.3.10, 4.1.3.5; dG'0 -6.2 +/- 0.6 kcal/mol (eQuilibrator)
20. rxn00991 | (S)-3-hydroxy-3-methylglutaryl-CoA acetoacetate-lyase (acetyl-CoA-forming) | HMG-CoA <=> Acetyl-CoA + Acetoacetate | EC 4.1.3.4; dG'0 -2.8 +/- 0.7 kcal/mol (eQuilibrator)
21. rxn00178 | Acetyl-CoA:acetyl-CoA C-acetyltransferase | 2 Acetyl-CoA <=> CoA + Acetoacetyl-CoA | EC 2.3.1.9; dG'0 5.7 +/- 0.6 kcal/mol (openTECR)
22. rxn01452 | (S)-3-Hydroxybutanoyl-CoA:NADP+ oxidoreductase | NADP + (S)-3-Hydroxybutyryl-CoA <=> NADPH + H+ + Acetoacetyl-CoA | EC 1.1.1.157; dG'0 5.3 +/- 0.4 kcal/mol (eQuilibrator)
23. rxn00988 | Acetoacetate:CoA ligase (AMP-forming) | ATP + CoA + Acetoacetate <=> PPi + AMP + Acetoacetyl-CoA | EC 6.2.1.16; dG'0 -0.5 +/- 1.6 kcal/mol (dGPredictor)
24. rxn01453 | (R)-3-Hydroxybutanoyl-CoA:NADP+ oxidoreductase | NADP + (R)-3-Hydroxybutanoyl-CoA <=> NADPH + H+ + Acetoacetyl-CoA | EC 1.1.1.36; dG'0 5.2 +/- 2.0 kcal/mol (dGPredictor)
25. rxn01686 | (S,S)-butane-2,3-diol:NAD+ oxidoreductase | NAD + (S,S)-2,3-Butanediol <=> NADH + H+ + ACTN | EC 1.1.1.76; dG'0 2.3 +/- 0.9 kcal/mol (openTECR)
26. rxn02115 | (R)-Acetoin racemase | ACTN <=> (S)-Acetoin | EC 5.1.2.4
27. rxn01745 | (R)-Malate hydro-lyase | D-Malate <=> H2O + Maleate | EC 4.2.1.31; dG'0 4.5 +/- 0.0 kcal/mol (openTECR)
28. rxn00803 | Maleate cis-trans-isomerase | Maleate <=> Fumarate | EC 5.2.1.1
29. rxn02112 | (R,R)-Butane-2,3-diol:NAD+ oxidoreductase | NAD + BDOH <=> NADH + H+ + ACTN | EC 1.1.1.4; dG'0 2.3 +/- 0.9 kcal/mol (openTECR)
30. rxn21328 | RXN-11034.c | NAD + (R,S)-2,3-butanediol <=> NADH + H+ + ACTN | EC 1.1.1.4; dG'0 2.3 +/- 0.9 kcal/mol (openTECR)
31. rxn39374 | (R)-Acetoin racemase | (R)-Acetoin <=> ACTN | EC 5.1.2.4; dG'0 0.0 +/- 1.0 kcal/mol (Group contribution)
32. rxn02167 | (S)-3-Hydroxybutanoyl-CoA hydro-lyase | (S)-3-Hydroxybutyryl-CoA <=> H2O + Crotonyl-CoA | EC 4.2.1.-, 4.2.1.17, 4.2.1.55; dG'0 0.8 +/- 0.3 kcal/mol (openTECR)
33. rxn00868 | Butanoyl-CoA:(acceptor) 2,3-oxidoreductase | NADH + H+ + Crotonyl-CoA => NAD + Butyryl-CoA | EC 1.3.1.44, 1.3.8.1; dG'0 -13.7 +/- 0.7 kcal/mol (eQuilibrator)
34. rxn00873 | Butanoate:CoA ligase (AMP-forming) | ATP + CoA + Butyrate <=> PPi + AMP + Butyryl-CoA | EC 6.2.1.2, 6.2.1.3; dG'0 -3.2 +/- 1.6 kcal/mol (dGPredictor)
35. rxn02169 | Glutaconyl-1-CoA carboxy-lyase | H+ + Glutaconyl-1-CoA => CO2 + Crotonyl-CoA | EC 4.1.1.70, 7.2.4.e
36. rxn00872 | Butanoyl-CoA:oxygen 2-oxidoreductase | Crotonyl-CoA + FADH2 => FAD + Butyryl-CoA | EC 1.3.3.6, 1.3.8.1, 1.3.99.-, 1.3.99.2, 1.3.99.3
37. rxn02519 | 2-Hydroxyglutarate:(acceptor) 2-oxidoreductase | FAD + 2-Hydroxyglutarate <=> 2-Oxoglutarate + FADH2 | EC 1.1.99.2
38. rxn01204 | 4-aminobutanoate:2-oxoglutarate aminotransferase | 2-Oxoglutarate + GABA <=> L-Glutamate + 4-Oxobutanoate | EC 2.6.1.19; dG'0 1.6 +/- 0.6 kcal/mol (openTECR)
39. rxn00194 | L-glutamate 1-carboxy-lyase (4-aminobutanoate-forming) | L-Glutamate + H+ => CO2 + GABA | EC 4.1.1.15; dG'0 -3.1 +/- 1.0 kcal/mol (Group contribution)
40. rxn02345 | (S)-3-Hydroxybutanoyl-CoA 3-epimerase | (S)-3-Hydroxybutyryl-CoA <=> (R)-3-Hydroxybutanoyl-CoA | EC 5.1.2.3; dG'0 -2.9 +/- 2.0 kcal/mol (dGPredictor)
41. rxn02168 | (3R)-3-Hydroxybutanoyl-CoA hydro-lyase | (R)-3-Hydroxybutanoyl-CoA <=> H2O + Crotonyl-CoA | EC 4.2.1.55; dG'0 1.0 +/- 0.0 kcal/mol (openTECR)
42. rxn16586 | butanoyl-CoA:NADP+ 2,3-oxidoreductase | NADPH + H+ + Crotonyl-CoA => NADP + Butyryl-CoA | EC 1.3.1.38, 1.3.1.86; dG'0 -13.7 +/- 0.7 kcal/mol (eQuilibrator)
43. rxn02527 | R03544 | NADH + H+ + Butanal <=> NAD + n-Butanol | EC 1.1.1.-; dG'0 -3.7 +/- 0.0 kcal/mol (openTECR)
44. rxn02528 | R03545 | NADPH + H+ + Butanal <=> NADP + n-Butanol | EC 1.1.1.-; dG'0 -6.8 +/- 0.6 kcal/mol (eQuilibrator)
45. rxn02768 | R03937 | H2O + Glutaconyl-1-CoA <=> 2-Hydroxyglutaryl-CoA | EC 4.2.1.-, 4.2.1.167; dG'0 -0.6 +/- 0.4 kcal/mol (eQuilibrator)
46. rxn02810 | (E)-Glutaconate CoA-transferase | Acetyl-CoA + 2-Hydroxyglutarate <=> Acetate + 2-Hydroxyglutaryl-CoA | EC 2.8.3.12; dG'0 -1.3 +/- 0.4 kcal/mol (eQuilibrator)
47. rxn03641 | acetyl-CoA: 4-hydroxybutanoate CoA transferase | Acetyl-CoA + 4-Hydroxybutanoate <=> Acetate + 4-Hydroxybutyryl-CoA | EC 2.8.3.-; dG'0 -1.5 +/- 1.5 kcal/mol (dGPredictor)
48. rxn03642 | 4-hydroxybutanoyl-CoA hydro-lyase | 4-Hydroxybutyryl-CoA <=> H2O + 3-Butenoyl-CoA | EC 4.2.1.120; dG'0 0.7 +/- 0.5 kcal/mol (eQuilibrator)
49. rxn02171 | Vinylacetyl-CoA delta3-delta2-isomerase | 3-Butenoyl-CoA <=> Crotonyl-CoA | EC 5.3.3.3; dG'0 -2.5 +/- 0.8 kcal/mol (eQuilibrator)
50. rxn03468 | R05119 | H2O + NAD + 3-Butyn-1-al => NADH + 2 H+ + 3-Butynoate | EC 1.2.1.3; dG'0 -8.6 +/- 0.4 kcal/mol (eQuilibrator)
51. rxn06109 | Succinate:ubiquinone oxidoreductase | Succinate + Q <=> Fumarate + QH2 | EC 1.3.5.1
52. rxn16141 | R09281 | NADP + 4-Hydroxybutanoate <=> NADPH + H+ + 4-Oxobutanoate | EC 1.1.1.-, 1.1.1.co, 1.2.1.16; dG'0 0.8 +/- 0.0 kcal/mol (openTECR)
53. rxn16140 | succinate-semialdehyde:NADP+ oxidoreductase (CoA-acylating) | NADPH + H+ + Succinyl-CoA <=> NADP + CoA + 4-Oxobutanoate | EC 1.2.1.76; dG'0 2.0 +/- 0.7 kcal/mol (eQuilibrator)
54. rxn21329 | RXN-11035.c | NAD + (R,S)-2,3-butanediol <=> NADH + H+ + (R)-Acetoin | EC 1.1.1.4; dG'0 2.3 +/- 0.9 kcal/mol (openTECR)
55. rxn39373 | (R,R)-Butane-2,3-diol:NAD+ oxidoreductase | NAD + BDOH <=> NADH + H+ + (R)-Acetoin | EC 1.1.1.4; dG'0 2.3 +/- 0.9 kcal/mol (openTECR)
56. rxn39326 | succinate:quinone oxidoreductase | Succinate + C15602 <=> Fumarate + p-Hydroquinone
57. rxn00038 | (R)-3-((R)-3-Hydroxybutanoyloxy)-butanoate hydroxybutanoylhydrolase | H2O + (R)-3-((R)-3-Hydroxybutanoyloxy)butanoate => H+ + 2 (R)-3-Hydroxybutanoate | EC 3.1.1.22
58. rxn00992 | (R)-3-Hydroxybutanoate:NAD+ oxidoreductase | NAD + (R)-3-Hydroxybutanoate <=> NADH + H+ + Acetoacetate | EC 1.1.1.30; dG'0 1.8 +/- 0.9 kcal/mol (openTECR)
59. rxn00996 | Acetoacetate hydro-lyase (3-butynoate-forming) | Acetoacetate => H2O + 3-Butynoate | EC 4.2.1.27
60. rxn03469 | R05120 | H2O + Pyrroloquinoline-quinone + 3-Butyn-1-al => H+ + PQQH2 + 3-Butynoate | EC 1.2.99.3
61. rxn03470 | R05121 | PQQH2 + 3-Butyn-1-al <=> Pyrroloquinoline-quinone + 3-Butyn-1-ol
62. rxn06858 | R05118 | H2O + Poly-beta-hydroxybutyrate <=> H+ + (R)-3-((R)-3-Hydroxybutanoyloxy)butanoate + ((R)-3-Hydroxybutanoyl)(n-2) | EC 3.1.1.75
63. rxn13974 | pyruvate:ferredoxin 2-oxidoreductase (CoA-acetylating) | CO2 + Acetyl-CoA + H+ + 2 Reducedferredoxin <=> CoA + Pyruvate + 2 Oxidizedferredoxin | EC 1.2.7.-, 1.2.7.1
64. rxn15407 | 2-Hydroxyglutarate:(acceptor) 2-oxidoreductase | 2-Oxoglutarate + FADH2 => FAD + (R)-2-Hydroxyglutarate | EC 1.1.99.2
65. rxn15438 | (E)-Glutaconate CoA-transferase | Acetyl-CoA + (R)-2-Hydroxyglutarate <=> Acetate + 2-Hydroxyglutaryl-CoA | EC 2.8.3.12; dG'0 0.4 +/- 0.7 kcal/mol (eQuilibrator)
66. rxn15439 | (E)-Glutaconate CoA-transferase | Acetyl-CoA + (S)-2-Hydroxyglutarate <=> Acetate + 2-Hydroxyglutaryl-CoA | EC 2.8.3.12
67. rxn25164 | RXN-8807.c | Acetyl-CoA + Succinate <=> Acetate + Succinyl-CoA | EC 2.8.3.18; dG'0 -1.5 +/- 1.5 kcal/mol (dGPredictor)
68. rxn15408 | 2-Hydroxyglutarate:(acceptor) 2-oxidoreductase | 2-Oxoglutarate + FADH2 => FAD + (S)-2-Hydroxyglutarate | EC 1.1.99.2
69. rxn15455 | R04254 | (R)-3-Hydroxybutanoyl-CoA <=> CoA + Poly-beta-hydroxybutyrate | EC 2.3.1.-
70. rxn39483 | unnamed reaction | H2O + Poly-beta-hydroxybutyrate <=> (R)-3-((R)-3-Hydroxybutanoyloxy)butanoate + Poly[(R)-3-hydroxybutanoate]x
71. rxn40288 | unnamed reaction | A + (S)-2-Acetolactate <=> CO2 + DTYL + AH2